Complex: MMS22L–TONSL complex
Species: Homo sapiens
Database: CORUM
Description: The MMS22L–TONSL complex localizes to replication forks under unperturbed conditions and its recruitment is increased during replication stress in human cells.
Functions: homologous recombination
Cell line: HeLa cells
Purification: anti tag coimmunoprecipitation
Reference: PMID 27797818

Subunits (2):
- MMS22L (MMS22 like, DNA repair protein): Protein MMS22-like
- TONSL (tonsoku like, DNA repair protein): Tonsoku-like protein
